Reaction: (24R,25R)-3alpha,7alpha,24-trihydroxy-5beta-cholestanoyl-CoA:NAD+ oxidoreductase
KEGG reaction R04810

Equation:
(24R,25R)-3alpha,7alpha,24-Trihydroxy-5beta-cholestanoyl-CoA + NAD+ <=> 3alpha,7alpha-Dihydroxy-5beta-24-oxocholestanoyl-CoA + NADH + H+

Compounds:
NAD+ (C00003, C21H28N7O14P2)
NADH (C00004, C21H29N7O14P2)
H+ (C00080, H)
(24R,25R)-3alpha,7alpha,24-Trihydroxy-5beta-cholestanoyl-CoA (C05448, C48H80N7O20P3S)
3alpha,7alpha-Dihydroxy-5beta-24-oxocholestanoyl-CoA (C05449, C48H78N7O20P3S)

Substrate-product pairs:
NAD+ / NADH (RC00001)
(24R,25R)-3alpha,7alpha,24-Trihydroxy-5beta-cholestanoyl-CoA / 3alpha,7alpha-Dihydroxy-5beta-24-oxocholestanoyl-CoA (RC00089)

Pathways:
Primary bile acid biosynthesis (map00120)
Metabolic pathways (map01100)

Modules:
Bile acid biosynthesis, cholesterol => cholate/chenodeoxycholate (M00104)
beta-Oxidation, peroxisome, tri/dihydroxycholestanoyl-CoA => choloyl/chenodeoxycholoyl-CoA (M00862)

Enzymes:
(EC 1.1.1.-)

Orthologs:
(3R)-3-hydroxyacyl-CoA dehydrogenase / 3a,7a,12a-trihydroxy-5b-cholest-24-enoyl-CoA hydratase / enoyl-CoA hydratase 2 (HSD17B4, K12405): human HSD17B4

References:
Russell DW. The enzymes, regulation, and genetics of bile acid synthesis. Annu Rev Biochem 72:137-74 (2003) PMID:12543708
Kurosawa T et al. Conjugation reactions catalyzed by bifunctional proteins related to beta-oxidation in bile acid biosynthesis. Steroids 66:107-14 (2001) PMID:11146090
